A lipid-related gene of Saccharomyces cerevisiae S288c (LIPID MAPS Proteome Database).

EC Number: 2.7.1.67
Catalytic Activity: ATP + 1-phosphatidyl-1D-myo-inositol = ADP + 1-phosphatidyl-1D-myo-inositol 4-phosphate. {ECO:0000269 PubMed:12361950, ECO:0000269 PubMed:12523934}.
Cofactor: Name=Mg(2+); Xref=ChEBI:CHEBI:18420; Evidence={ECO:0000269 PubMed:12361950}; Name=Mn(2+); Xref=ChEBI:CHEBI:29035; Evidence={ECO:0000269 PubMed:12361950};
Function: May play a role in endocytic and/or exocytic pathways. {ECO:0000269 PubMed:12523934}.
Similarity: Belongs to the PI3/PI4-kinase family. {ECO:0000305}.
Similarity: Contains 1 PI3K/PI4K domain. {ECO:0000305}.
Subcellular Location: Cell membrane; Peripheral membrane protein. Vacuole membrane; Peripheral membrane protein. Note=Located at both the plasma and vacuolar membrane.
Subunit: Interacts with LAS17. {ECO:0000269 PubMed:12523934}.
BioCyc pathways: phosphatidylinositol phosphate biosynthesis
Reactome pathways: Synthesis of PIPs at the early endosome membrane; Synthesis of PIPs at the Golgi membrane; Synthesis of PIPs at the plasma membrane
GO function: 1-phosphatidylinositol 4-kinase activity (IDA); ATP binding (IEA); metal ion binding (IEA)
GO process: phosphatidylinositol phosphorylation (IDA)
GO component: fungal-type vacuole membrane (IDA); plasma membrane (IDA)
Domains: Phosphatidylinositol 3-/4-kinase, catalytic domain; Phosphatidylinositol 3/4-kinase, conserved site

Name of this entry: LSB6, 1-phosphatidylinositol 4-kinase LSB6 (Saccharomyces cerevisiae S288c).